GALNT2: pathway-derived functional interactions
Reactome functional interaction network. Organism: Homo sapiens.

- GALNT2 acts on [catalysis] MUC1, MUC12, MUC13, MUC15, MUC16, MUC17, MUC19, MUC2, MUC20, MUC21, MUC3A, MUC3B, MUC4, MUC5AC, MUC5B, MUC6, MUC7, MUCL1.
- GALNT2 is acted on by [activation] RAB18, RAB3GAP1, RAB3GAP2.
- GALNT2 is functionally linked, without direction, to [same complex, shared input] ACTR10, ACTR1A, BICD1, CAPZA1, CAPZA2, CAPZA3, CAPZB, DCTN1, DCTN2, DCTN3, DCTN4, DCTN5, DCTN6, DYNC1H1, DYNC1I1, DYNC1I2, DYNC1LI1, DYNC1LI2, DYNLL1, DYNLL2, RAB6A.
- GALNT2 is functionally linked, without direction, to [shared input] PAFAH1B1.